Pathway figure: Involvement of p53 signaling after ROS generation
Paper: Oxidative stress and mitochondrial dysfunction as determinants of ischemic neuronal death and survival. Kuniyasu Niizuma, et al. J Neurochem. ;109(Suppl 1):133-138. PMC2679225, Fig. 1
Automatic matches of the figure's words to Homo sapiens gene names (unchecked): MAPK9, PMAIP1, BCL2, BAX, BCL2L1, MAPK8, BID, BBC3, CRADD, MAPK10, TP53, BCL2L11, TP53AIP1

Caption: Involvement of p53 signaling after ROS generation. After ROS generation from mitochondria, p53 transcriptionally generates pro-apoptotic proteins such as Bax, Noxa, p53AIP1, PUMA, and Bid. These products act directly on mitochondria. Mitochondrial translocation of Bax is promoted by JNK through transcriptional activation of Bim. Full-length PIDD (PIDD-FL) is also transcriptionally upregulated by p53. PIDD-CC, a fragment of PIDD-FL cleaved by autoproteolysis, activates caspase-2 through the formation of the PIDDosome, which precedes Bid truncation and translocation to mitochondria. Moreover, p53 translocates to the mitochondrial membrane and activates the mitochondria-dependent apoptotic pathway in a transcription-independent manner. BH3-only proteins and p53 interact with both pro-apoptotic Bax and anti-apoptotic Bcl-XL on the mitochondrial membrane. This interaction causes Bax oligomerization and activation, which triggers cytochrome c release, leading to neuronal death. tBid, truncated Bid.
